NR1H2: innate immunity interactions
Curated in InnateDB. Organism: Homo sapiens.

CORO2A interacts with NR1H2 (physical association). anti tag coimmunoprecipitation, epithelial cell, cervical cancer cell line, PMID 21331046; affinity chromatography technology, PMID 21331046; two hybrid, PMID 21331046
Complex of 3 interactors (physical association). pull down, PMID 21331046
NR1H2 interacts with ACVRL1 (physical association). coimmunoprecipitation, monocyte, peripheral blood, PMID 12393874; affinity chromatography technology, PMID 12393874
NR1H2 interacts with Camk2a (physical association). anti tag coimmunoprecipitation, macrophage, ascites, PMID 21331046
NR1H2 interacts with Coro2a (physical association). two hybrid, macrophage, ascites, PMID 21331046; anti bait coimmunoprecipitation, PMID 21331046
NR1H2 physically interacts with Coro2a (physical interaction). pull down, PMID 21331046
Senp3 interacts with NR1H2 (physical association). anti tag coimmunoprecipitation, macrophage, ascites, PMID 21331046; anti bait coimmunoprecipitation, PMID 21331046